Cytochrome c oxidase subunit 7A (COX9, YDL067C, UniProt P07255); also called Cytochrome c oxidase polypeptide VIIA

Organism: Saccharomyces cerevisiae S288C
Location: Mitochondrion inner membrane
General function: Involved in cytochrome-c oxidase activity
Specific function: This small integral protein plays a role in holoenzyme assembly or stability

Pathways:
Oxidative phosphorylation (PW002461); Oxidative phosphorylation (ec00190)

Metabolites:
hydron

Gene Ontology:
Component: mitochondrial membrane part; mitochondrial respiratory chain; cell part; membrane part
Function: catalytic activity; oxidoreductase activity; heme-copper terminal oxidase activity; cytochrome-c oxidase activity
Process: respiratory electron transport chain; metabolic process; cellular metabolic process; oxidation reduction; generation of precursor metabolites and energy; electron transport chain

References:
PMID 3023385, PMID 2158998, PMID 2550765, PMID 9169867, PMID 17322287, PMID 3013877, PMID 7851399, PMID 14562106